Left side:
- (17Z)-hexacosenoate: CHEBI:77221; formula C26H49O2, charge -1; SMILES CCCCCCCC/C=C\CCCCCCCCCCCCCCCC(=O)[O-]
- ATP [ATP(4−)]: CHEBI:30616; formula C10H12N5O13P3, charge -4; SMILES Nc1ncnc2c1ncn2[C@@H]1O[C@H](COP(=O)([O-])OP(=O)([O-])OP(=O)([O-])[O-])[C@@H](O)[C@H]1O
- CoA [coenzyme A(4−)]: CHEBI:57287; formula C21H32N7O16P3S, charge -4; SMILES CC(C)(COP(=O)([O-])OP(=O)([O-])OC[C@H]1O[C@@H](n2cnc3c(N)ncnc32)[C@H](O)[C@@H]1OP(=O)([O-])[O-])[C@@H](O)C(=O)NCCC(=O)NCCS
Right side:
- (17Z)-hexacosenoyl-CoA [(17Z)-hexacosenoyl-CoA(4−)]: CHEBI:74134; formula C47H80N7O17P3S, charge -4; SMILES CCCCCCCC/C=C\CCCCCCCCCCCCCCCC(=O)SCCNC(=O)CCNC(=O)[C@H](O)C(C)(C)COP(=O)([O-])OP(=O)([O-])OC[C@H]1O[C@@H](n2cnc3c(N)ncnc32)[C@H](O)[C@@H]1OP(=O)([O-])[O-]
- AMP [adenosine 5'-monophosphate(2−)]: CHEBI:456215; formula C10H12N5O7P, charge -2; SMILES Nc1ncnc2c1ncn2[C@@H]1O[C@H](COP(=O)([O-])[O-])[C@@H](O)[C@H]1O
- diphosphate [diphosphate(3−)]: CHEBI:33019; formula HO7P2, charge -3; SMILES O=P([O-])([O-])OP(=O)([O-])O
Reaction SMILES (left to right): CCCCCCCC/C=C\CCCCCCCCCCCCCCCC(=O)[O-].NC1=NC=NC2=C1N=CN2[C@@H]1O[C@H](COP(=O)([O-])OP(=O)([O-])OP(=O)([O-])[O-])[C@@H](O)[C@H]1O.CC(C)(COP(=O)([O-])OP(=O)([O-])OC[C@H]1O[C@@H](N2C=NC3=C2N=CN=C3N)[C@H](O)[C@@H]1OP(=O)([O-])[O-])[C@@H](O)C(=O)NCCC(=O)NCCS>>CCCCCCCC/C=C\CCCCCCCCCCCCCCCC(=O)SCCNC(=O)CCNC(=O)[C@H](O)C(C)(C)COP(=O)([O-])OP(=O)([O-])OC[C@H]1O[C@@H](N2C=NC3=C2N=CN=C3N)[C@H](O)[C@@H]1OP(=O)([O-])[O-].NC1=NC=NC2=C1N=CN2[C@@H]1O[C@H](COP(=O)([O-])[O-])[C@@H](O)[C@H]1O.O=P([O-])([O-])OP(=O)([O-])O
Status: preliminary, chemically balanced.

Literature: PMID:35951481

These participants make up RHEA:83103: (17Z)-hexacosenoate + ATP + CoA = (17Z)-hexacosenoyl-CoA + AMP + diphosphate
Comment: Inferred from experimental evidence in parent RHEA:54536.
Specific form of: a very long-chain fatty acid + ATP + CoA = a very long-chain fatty acyl-CoA + AMP + diphosphate (RHEA:54536)
